Curated chemical-gene interactions, Comparative Toxicogenomics Database
Organism: Homo sapiens

The compound results in decreased activity of protein:
- CYP1A1 (PMID 24667653)

Compound: cannabidiol dimethyl ether (MeSH C065844)
